Schematic presentation of dysregulated metabolism of G1 and G2 MDS myeloid lineages
Bioenergetic Profiling of the Differentiating Human MDS Myeloid Lineage with Low and High Bone Marrow Blast Counts. Aikaterini Poulaki, et al. Cancers (Basel). 2020 Dec;12(12):3520. PMC7759906, F4

Schematic presentation of dysregulated metabolism of G1 and G2 MDS myeloid lineages. (A) Schematic presentation of the proposed metabolic profile of the G1 MDS differentiating myeloid precursors with predominant glycolysis, marked ceramide and phospholipid accumulation, and blunted mitochondrial function in the field of aberrant HIF1 stabilization. Line widths reflect the grade of pathway upregulation compared to controls. (B) Schematic presentation of the proposed metabolic profile of the G2 MDS differentiating myeloid precursors with abundant glycolysis when compared to controls, yet with an evidently improved redox status and functional mitochondrial TCA through anaplerotic reductive glutamine carboxylation. Line width reflects the extent of pathway upregulation compared to controls. SAM: S-Adenosyl-Methionine; 2-HG: 2-HydroxyGlutarate; OAA: oxaloacetate; a-Ketoglutarate: a-KG; TCA: Tricarboxylic Acid Cycle; HIF-1: Hypoxia Inducible Factor-1; Acetyl-CoA: Acetyl-Coenzyme A; and SuccinylCoA: Succinyl-Coenzyme A. Green arrows indicate enzyme upregulation by HIF-1, while the red line shows enzyme inhibition. G1: Differentiating myeloid lineage cells isolated from MDS BM aspirates containing <5% blasts. G2: Differentiating myeloid lineage cells isolated from MDS BM aspirates containing ≥5% blasts.
